A biosynthetic gene cluster
Organism: Aspergillus luteorubrus MST-FP2246 (NCBI taxon 2715282)
Biosynthetic class: PKS, Type I
Locus: OR597289.1, positions 1-24542. Evidence linking the locus to the compound: Heterologous expression [doi:10.1039/d3sc05008d]
Annotation: completeness complete, quality high, entry pending.

Genes, in cluster order
ltbD (WWQ80776.1; 486 aa, + strand): LtbD
ltbC (WWQ80775.1; 285 aa, + strand): LtbC. predicted role: biosynthetic, additional
ltbA (WWQ80773.1; 3206 aa, - strand): LtbA. predicted role: biosynthetic; domain order PKS_KS(Iterative-KS) - PKS_AT - PKS_DH - cMT - PKS_ER - PKS_KR - PKS_PP - cAT
ltbB (WWQ80774.1; 409 aa, + strand): LtbB. predicted role: biosynthetic, additional; domains Glycos_transf_2
ltbE (WWQ80777.1; 547 aa, - strand): LtbE. predicted role: transport

References: doi:10.1039/d3sc05008d

This cluster makes luteodienoside A (MIBiG BGC0002966).

Compounds
luteodienoside A: C25H38O13, 522.2310 Da; class Fatty acid derivate; moieties glucinol; SMILES C/C=C/C=C(C)/[C@H](O)C(C)(C)C(O[C@H]1[C@H](O)[C@@H](O)[C@H](O[C@H]2[C@H](O)[C@@H](O)[C@H](O)[C@H](O)[C@@H]2O)O[C@@H]1CO)=O; structure evidence: NMR [doi:10.1039/d3sc05008d]